Relations of Homo sapiens STX2 in Comparative Toxicogenomics Database, through Pathway Commons
This database curates links between chemicals and genes. Its gene-to-gene pairs are inferred by rule, often only because both genes are linked to the same chemical, so the cited papers may not show a direct effect.

STX2 has its expression controlled by TGFB1 [PMID 30165855].
STX2 is affected by 17beta-estradiol [PMID 30165855]; 2,3,7,8-tetrachlorodibenzodioxine [PMID 11007951, 21215274, 23152189, 33387578]; 8-Br-cAMP [PMID 22079614]; N(alpha)-methyl-L-tryptophan [PMID 31054353]; Resveratrol [PMID 23557933]; aflatoxin B1 [PMID 30157460]; all-trans-retinoic acid [PMID 33167477]; aristolochic acid A [PMID 33212167]; benzo[a]pyrene [PMID 27901495]; cadmium atom [PMID 24376830]; copper(II) sulfate [PMID 19549813]; cycloheximide [PMID 11007951]; diethylstilbestrol [PMID 36621641]; doxorubicin [PMID 29803840]; ketoconazole [PMID 36621641]; methylmercury chloride [PMID 28001369]; paracetamol [PMID 22230336]; temozolomide [PMID 31758290]; thimerosal [PMID 27188386]; valproic acid [PMID 25979313]; vorinostat [PMID 27188386].